Pathway figure: Enzymatic Noncovalent Synthesis
Paper: Enzymatic Noncovalent Synthesis. Hongjian He, et al. Chem Rev. ;120(18):9994-10078. PMC7530130, F40
Candidate Homo sapiens genes, from OCR of the figure and alias matching: ALPP, ATHS, SLPI, CCL27, ATRNL1, PDLIM3, NAT10, ASRGL1, TNIP1

Caption: (A) The structures of vancomycin (48) and the peptides, 49 and 50. (B) The illustration of ligand–receptor interaction of small molecules dictating the pathways of ENS. Adapted from. Copyright © 2016 by American Chemical Society. (C) Schematic representation of sequential (blue and green arrows, Pathways I and II) and competing (brown arrow, Pathway III) biocatalytic pathways from precursors 1 and F-NH2 for generating assemblies with different morphologies. Adapted from Ref. Copyright © 2017 by Wiley Inc.
